Reactions and enzymes of one metabolic pathway
1. ethanedisulfonate + dioxygen + NADH = sulfoacetaldehyde + sulfite + NAD+ + H2O
   enzyme: no enzyme assigned
   note: natural substrates
   ids: MetaCyc RXN-9734
Gene names in square brackets are Swiss-Prot proteins with that EC number.

Pathway: ethanedisulfonate degradation (MetaCyc pathway; reactions matched in BKMS-react)